Kv4.2-Dpp10 channel complex
Rattus norvegicus, CORUM

The results distinguish DPPX and DPP10 as a functional DPP subfamily able to effectively traffic and modulate Kv4 channels, a unique property within the larger DPPIV-like class of proteins.

Functions: cation transport; ion channel activity; action potential; neuronal action potential propagation; neuronal action potential; plasma membrane; protein targeting; protein transport
Cell line: brain
Purification: coimmunoprecipitation
Reference: PMID 15671030

Subunits (2):
- Dpp10 (dipeptidyl peptidase like 10): Inactive dipeptidyl peptidase 10
- Kcnd2 (potassium voltage-gated channel subfamily D member 2): Potassium voltage-gated channel subfamily D member 2
